Organism: Homo sapiens
Source: CORUM
Purification: anti tag coimmunoprecipitation; chromatin immunoprecipitation assay
Reference: PMID 10673036

Subunits (2):
- EP300 (EP300 lysine acetyltransferase): Histone acetyltransferase p300
- SMAD1 (SMAD family member 1): Mothers against decapentaplegic homolog 1

Complex: SMAD1-P300 complex
SMAD1 stimulates transcription cooperatively with P300.
Functions: nucleus; DNA topological change; protein acetylation; transforming growth factor beta receptor signaling pathway; positive regulation of DNA-templated transcription; chromosome organization
